# Deoxyviolaceinic acid + Oxygen <=> Deoxyviolacein + CO2 + H2O
KEGG reaction R11133

Equation:
Deoxyviolaceinic acid + Oxygen <=> Deoxyviolacein + CO2 + H2O

Compounds:
* H2O (C00001, H2O)
* Oxygen (C00007, O2)
* CO2 (C00011, CO2)
* Deoxyviolaceinic acid (C21132, C21H15N3O3)
* Deoxyviolacein (C21133, C20H13N3O2)

Substrate-product pairs:
* Deoxyviolaceinic acid / Deoxyviolacein (RC03366)

Pathways:
* Staurosporine biosynthesis (map00404)

Comment:
* non-enzymatic

Cross-references:
* RHEA: 49747
